An enzyme

## Reaction
* D-apiitol + NAD+ = D-apiose + NADH + H+

## Reactions in KEGG
* D-Apiitol + NAD+ <=> D-Apiose + NADH + H+ (R03577)

## Substrates
* D-apiitol; NAD+

## Products
* D-apiose; NADH; H+

Name of this enzyme: apiose 1-reductase
EC 1.1.1.114
Class: Oxidoreductases > Acting on the CH-OH group of donors > With NAD+ or NADP+ as acceptor
Systematic name: D-apiitol:NAD+ 1-oxidoreductase
Also called: D-apiose reductase; D-apiitol reductase

## History
* EC 1.1.1.114 created 1972

## References
* Hanna R et al. Purification of a specific D-apiitol dehydrogenase from a Micrococcus isolated from the surface of germinating parsley seeds. Biochim Biophys Acta 315:259-271 (1973)
* Neal DL and Kindel PK. D-apiose reductase from Aerobacter aerogenes. J Bacteriol 101:910-5 (1970) PMID:4314545
